ppapdc3, phosphatidic acid phosphatase type 2 domain containing 3 (Danio rerio)
============================================================

Lipid-related gene in the LIPID MAPS Proteome Database (LMP011725). Gene ID 402958. UniProt Q6P0E8.

Synonyms: zgc:77336; im:7142624
Alternate names: probable lipid phosphate phosphatase PPAPDC3; phosphatidic acid phosphatase type 2 domain-containing protein 3
EC Number: 3.1.3.-